Candidate Homo sapiens genes, from OCR of the figure and alias matching: ERBB2, ATP7B, ATP7A, CASP3

Caption: Mechanisms of cisplatin resistance.Notes: Cisplatin creates DNA adducts and activates the apoptotic pathway, thus killing rapidly dividing cells. Resistance to cisplatin can be classified into 4 categories. Examples of each of these are depicted: pre-target resistance before cisplatin interacts with DNA (yellow), on-target resistance directly related to the cisplatin-DNA interaction (blue), post-target resistance after cisplatin binds to DNA (purple), and off-target resistance using remote molecular pathways (green).
Paper: Cisplatin-Based Chemotherapy Options for Recurrent and/or Metastatic Squamous Cell Cancer of the Head and Neck. Kelsey P. Pendleton, et al. Clin Med Insights Ther. ;2013(5):10.4137/CMT.S10409. PMC3835153, F2
Pathway figure: Cisplatin resistance.Notes: Cisplatin creates DNA adducts and activates the apoptotic pathway, thus killing rapidly dividing cells
